E 3330
Homo sapiens, Comparative Toxicogenomics Database, MeSH C075569

E 3330 results in decreased phosphorylation of protein modified form:
- MAPK1, MAPK3 (PMID 23370007)

E 3330 results in increased oxidation of protein:
- MAPK1, MAPK3 (PMID 23370007)

E 3330 results in increased oxidation of protein modified form:
- MAPK1, MAPK3 (PMID 23370007)

E 3330 results in decreased activity of protein:
- APEX1 (PMID 29541389)

E 3330 results in decreased expression of protein:
- BIRC5 (PMID 29541389)

E 3330 results in increased localization of protein:
- NR3C1 (PMID 8566161)

Interactions in context:
- E 3330 inhibits the reaction [APEX1 protein inhibits the reaction [Hydrogen Peroxide results in decreased activity of MAPK1 protein]] (PMID 23370007)
- E 3330 inhibits the reaction [lead acetate results in increased expression of CCND1 protein] (PMID 23370007)
- E 3330 inhibits the reaction [lead acetate results in increased phosphorylation of MAPK1 protein] (PMID 23370007)
- E 3330 promotes the reaction [Hydrogen Peroxide results in increased oxidation of MAPK1 protein] (PMID 23370007)
- E 3330 promotes the reaction [Hydrogen Peroxide results in increased oxidation of MAPK1 protein modified form] (PMID 23370007)
- [E 3330 promotes the reaction [Hydrogen Peroxide results in increased oxidation of MAPK1 protein modified form]] which results in decreased phosphorylation of MAPK1 protein modified form (PMID 23370007)
- E 3330 promotes the reaction [lead acetate results in increased oxidation of MAPK1 protein] (PMID 23370007)
- E 3330 promotes the reaction [lead acetate results in increased oxidation of MAPK1 protein modified form] (PMID 23370007)
- [E 3330 promotes the reaction [lead acetate results in increased oxidation of MAPK1 protein modified form]] which results in decreased phosphorylation of MAPK1 protein modified form (PMID 23370007)
- E 3330 inhibits the reaction [lead acetate results in increased phosphorylation of MAPK3 protein] (PMID 23370007)
- E 3330 promotes the reaction [Hydrogen Peroxide results in increased oxidation of MAPK3 protein] (PMID 23370007)
- E 3330 promotes the reaction [Hydrogen Peroxide results in increased oxidation of MAPK3 protein modified form] (PMID 23370007)
- [E 3330 promotes the reaction [Hydrogen Peroxide results in increased oxidation of MAPK3 protein modified form]] which results in decreased phosphorylation of MAPK3 protein modified form (PMID 23370007)
- E 3330 promotes the reaction [lead acetate results in increased oxidation of MAPK3 protein] (PMID 23370007)
- E 3330 promotes the reaction [lead acetate results in increased oxidation of MAPK3 protein modified form] (PMID 23370007)
- [E 3330 promotes the reaction [lead acetate results in increased oxidation of MAPK3 protein modified form]] which results in decreased phosphorylation of MAPK3 protein modified form (PMID 23370007)

Effects on cell and tissue processes:
- E 3330 results in increased negative regulation of cell population proliferation, in Prostate, Cell Line, Tumor (PMID 29541389)
